A KEGG ortholog group

Reactions catalysed:
- Thiosulfate + Menaquinol <=> Sulfite + Hydrogen sulfide + Menaquinone (R10149)

Pathways:
- Sulfur metabolism (map00920)
- Metabolic pathways (map01100)
- Microbial metabolism in diverse environments (map01120)

Functional classification:
- KEGG Orthology (KO) > Brite Hierarchies > Protein families: signaling and cellular processes > Transporters
- Transporters > Other transporters > Transmembrane electron carriers

This ortholog is thiosulfate reductase cytochrome b subunit.
KEGG ortholog K08354
Symbol: phsC

Genes in model organisms:
- Escherichia coli K-12 MG1655: ydhU

Cross-references:
- COG: COG4117
- TC: 5.A.3.5

References:
- Hinsley AP and Berks BC. Specificity of respiratory pathways involved in the reduction of sulfur compounds by Salmonella enterica. Microbiology 148:3631-8 (2002) PMID:12427953
- Heinzinger NK et al. Sequence analysis of the phs operon in Salmonella typhimurium and the contribution of thiosulfate reduction to anaerobic energy metabolism. J Bacteriol 177:2813-20 (1995) PMID:7751291
